Candidate Homo sapiens genes, from OCR of the figure and alias matching: IRS1, RPS6KB1, STK11, SOS2, SGK1, SLC38A9, SOS1, ULK1, TFEB, TSC1, TSC2, RPS6KA1, ATG13, CASTOR1, MAPK3, MAPK1, GRB2, IKBKB, RAF1, BRAF, RRAGA, MAP2K1, DDIT4, RHEB, MLST8, MAPKAP1, NF1, PDK1, PPARGC1A

Caption: The mechanistic target of rapamycin (mTOR) signaling network. The mTOR signaling pathway responds to various inputs to regulate biological processes controlling cell growth, proliferation, and metabolism. In the figure, factors that contribute to the activation of mTOR are presented in green, whereas negative regulators are shown in red. In response to growth factors, tyrosine kinase receptors autophosphorylate and recruit adaptor proteins, including growth factor receptor-bound protein 2 (GRB2) and insulin receptor substrate 1 (IRS1), which contribute to activate RAt sarcoma (RAS) and phosphoinositide 3-kinase (PI3K), respectively. Active RAS amplifies PI3K and turns on mitogen-activated protein (MAP) kinases, including RAF proto-oncogene serine/threonine-protein kinase (RAF), mitogen-activated kinase kinase (MEK), and extracellular-signal-regulated kinase 1/2 (ERK1/2). When active, PI3K promotes the production of phosphatidylinositol (3,5)-triphosphate (PIP3) from phosphatidylinositol (4,5)-bisphosphate (PIP2), an event that activates mTOR complex 2 (mTORC2). PIP3 production is also required for the activation of 3-phosphoinositide-dependent kinase 1 (PDK1) by growth factors. The activation of mTORC2 and PDK1 promotes protein kinase B (AKT) phosphorylation and activity. In addition to AKT, mTORC2 also activates other AGC [protein kinase A, G, and C families (PKA, PKC, PKG)] kinases, including serum- and glucocorticoid-induced protein kinase 1 (SGK1) and protein kinase C-α (PKC-α). The activation of these kinases by mTORC2 affects different biological processes, including cytoskeletal rearrangement, metabolism, survival, and cell mobility. A major hub integrating growth factor inputs to control the activity of mTORC1 is the protein complex tuberous sclerosis complex (TSC). Phosphorylation of TSC by ERK, ribosomal S6 kinase (RSK), and AKT inhibits TSC and promotes the guanosine triphosphate (GTP) loading of RHEB, a key activator of mTORC1. Inflammation, hypoxia, nucleotide levels, and energy deficits also signal to mTORC1, at least in part, by affecting the activity of TSC toward RHEB. Amino acids are well known to serve as a key activator of mTORC1. Amino acids promote the localization of mTORC1 and Ras homolog enriched in brain (Rheb) to the lysosome, where the complex can be fully activated. mTORC1 senses intralysosomal and cytosolic amino acids through distinct mechanisms. The lysosomal amino acid transporter solute carrier family 38 member 9 (SLC38A9) interacts with the RAG-Ragulator-v-ATPase (vacuolar H+-adenoside triphosphate) complex and is required for intralysosomal arginine to activate mTORC1. The binding of intralysosomal arginine to SLC38A9 also promotes the efflux of several essential amino acids to the cytosol, where they activate mTORC1. Cytosolic amino acids use various pathways to promote mTORC1. Arginine binds to its intracellular sensor CASTOR1 (cytosolic arginine sensor for mTORC1 subunit 1), an event that disrupts CASTOR interaction with GATOR2 (GAP activity toward Rags complex 2). In the CASTOR-free state, GATOR2 inhibits GATOR1, a complex that represses mTORC1 signaling by acting as a GAP for RAGA/B. Leucine similarly activates mTORC1 by activating GATOR2. The binding of leucine to its intracellular sensor Sestrin2 breaks up Sestrin2 interaction with GATOR2, allowing GATOR2 to repress GATOR1. Thus, in leucine- and arginine-rich conditions, RAGA is thought to be mostly GTP loaded, leading to recruitment and activation of mTORC1. Lastly, methionine controls mTORC1 via the methionine-derived metabolite S-adenosylmethionne (SAM). SAM directly binds to its intracellular sensor SAMTOR (SAM sensor upstream of mTORC1), an event that blocks SAMTOR interaction with GATOR1. The loss of interaction blocks GATOR1 action on Ras-related GTP-binding protein A/B (RagA/B) and activates mTORC1. A complete overview of regulatory processes by which amino acids control mTORC1 was recently reviewed by others ( ). The activity of mTORC1 can also be activated by cholesterol. Lysosomal cholesterol activates mTORC1 through a mechanism that depends on SLC38A9. When active, mTORC1 promotes metabolism and the synthesis of several molecules to support growth, including proteins, lipids, and nucleotides, through the phosphorylation of several effectors. mTORC1 also blocks catabolism by repressing autophagy and lysosome biogenesis. 4E-BP1/2, eukaryotic translation initiation factor 4E-binding protein 1 and 2; AMPK, adenosine monophosphate-activated protein kinase; ATG13, autophagy-related protein 13; ATF4, activating transcription factor 4; GDP, guanosine diphosphate; HIF-1α, hypoxia-inducible factor-1α; IKKB, inhibitor of nuclear factor kappa B; LKB1, liver kinase B1; NF1, neurofibromatosis type 1; PDPK1, 3-phosphoinositide-dependent kinase 1; PGC-1α, peroxisome proliferator-activated receptor-γ coactivator-1α; PTEN, phosphatase and tensin homolog deleted on chromosome 10; RagC/D, Ras-related GTP-binding protein C/D; REDD1, regulated in development and DNA damage responses 1; S6K1, ribosomal protein S6 kinase 1; SOS, son of sevenless; SREBP, sterol regulatory element-binding protein; TFEB, transcription factor EB; ULK1, unc-51 like autophagy activating kinase 1.
Paper: DEPTOR at the Nexus of Cancer, Metabolism, and Immunity. Alexandre Caron, et al. Physiol Rev. 2018 Jul 1;98(3):1765-1803. PMC6335100, FIGURE 2
Pathway figure: Mechanistic target of rapamycin (mTOR) signaling network
